RHEA:31603: (Z)-3-ureidoacrylate + H2O = (Z)-3-aminoacrylate + carbamate + H(+)

Left side:
- (Z)-3-ureidoacrylate [ureidoacrylate]: CHEBI:59891; formula C4H5N2O3, charge -1; SMILES NC(=O)N/C=C\C(=O)[O-]
- H2O [water]: CHEBI:15377; formula H2O, charge 0; SMILES O
Right side:
- (Z)-3-aminoacrylate: CHEBI:59894; formula C3H4NO2, charge -1; SMILES N/C=C\C(=O)[O-]
- carbamate: CHEBI:13941; formula CH2NO2, charge -1; SMILES NC(=O)[O-]
- H(+) [hydron]: CHEBI:15378; formula H, charge 1; SMILES [H+]
Reaction SMILES (left to right): NC(=O)N/C=C\C(=O)[O-].[H]O[H]>>N/C=C\C(=O)[O-].NC(=O)[O-].[H+]
Status: approved, chemically balanced.
Cross-references: EcoCyc RXN0-6460; MetaCyc RXN0-6460
Comment: RHEA:31603 part of RHEA:42624

Enzymes curated in Swiss-Prot (65 proteins, 65 organisms):
- Escherichia coli (strain K12): rutB, Ureidoacrylate amidohydrolase RutB (P75897; experimental; PMID:20400551)
- Acinetobacter baylyi (strain ATCC 33305 / BD413 / ADP1): rutB, Ureidoacrylate amidohydrolase RutB (Q6FFZ6; by sequence model)
- Agrobacterium fabrum (strain C58 / ATCC 33970) (Agrobacterium tumefaciens (strain C58)): rutB, Ureidoacrylate amidohydrolase RutB (P58760; by sequence model)
- Azorhizobium caulinodans (strain ATCC 43989 / DSM 5975 / JCM 20966 / LMG 6465 / NBRC 14845 / NCIMB 13405 / ORS 571): rutB, Ureidoacrylate amidohydrolase RutB (A8IAC9; by sequence model)
- Caulobacter segnis (strain ATCC 21756 / DSM 7131 / JCM 7823 / NBRC 15250 / LMG 17158 / TK0059) (Mycoplana segnis): rutB, Ureidoacrylate amidohydrolase RutB (D5VGV1; by sequence model)
- Caulobacter sp. (strain K31): rutB, Ureidoacrylate amidohydrolase RutB (B0SW60; by sequence model)
- Caulobacter vibrioides (strain ATCC 19089 / CIP 103742 / CB 15) (Caulobacter crescentus): rutB, Ureidoacrylate amidohydrolase RutB (Q9A4N5; by sequence model)
- Caulobacter vibrioides (strain NA1000 / CB15N) (Caulobacter crescentus): rutB, Ureidoacrylate amidohydrolase RutB (B8H1Q1; by sequence model)
- Cronobacter sakazakii (strain ATCC BAA-894) (Enterobacter sakazakii): rutB, Ureidoacrylate amidohydrolase RutB (A7ME53; by sequence model)
- Cronobacter turicensis (strain DSM 18703 / CCUG 55852 / LMG 23827 / z3032): rutB, Ureidoacrylate amidohydrolase RutB (C9Y0S6; by sequence model)
- Enterobacter cloacae subsp. cloacae (strain ATCC 13047 / DSM 30054 / NBRC 13535 / NCTC 10005 / WDCM 00083 / NCDC 279-56): rutB, Ureidoacrylate amidohydrolase RutB (D5CE33; by sequence model)
- Enterobacter sp. (strain 638): rutB, Ureidoacrylate amidohydrolase RutB (A4W924; by sequence model)
- Escherichia coli (strain 55989 / EAEC): rutB, Ureidoacrylate amidohydrolase RutB (B7LFC1; by sequence model)
- Escherichia coli (strain ATCC 33849 / DSM 4235 / NCIMB 12045 / K12 / DH1): rutB, Ureidoacrylate amidohydrolase RutB (C9QZ65; by sequence model)
- Escherichia coli (strain ATCC 8739 / DSM 1576 / NBRC 3972 / NCIMB 8545 / WDCM 00012 / Crooks): rutB, Ureidoacrylate amidohydrolase RutB (B1IV86; by sequence model)
- Escherichia coli (strain B / BL21-DE3): rutB, Ureidoacrylate amidohydrolase RutB (C6EHJ6; by sequence model)
- Escherichia coli (strain B / REL606): rutB, Ureidoacrylate amidohydrolase RutB (C6UFC2; by sequence model)
- Escherichia coli (strain K12 / DH10B): rutB, Ureidoacrylate amidohydrolase RutB (B1X9D2; by sequence model)
- Escherichia coli (strain K12 / MC4100 / BW2952): rutB, Ureidoacrylate amidohydrolase RutB (C4ZQD9; by sequence model)
- Escherichia coli (strain SE11): rutB, Ureidoacrylate amidohydrolase RutB (B6I987; by sequence model)
- Escherichia coli (strain SMS-3-5 / SECEC): rutB, Ureidoacrylate amidohydrolase RutB (B1LIZ4; by sequence model)
- Escherichia coli (strain UTI89 / UPEC): rutB, Ureidoacrylate amidohydrolase RutB (Q1RDK6; by sequence model)
- Escherichia coli O103:H2 (strain 12009 / EHEC): rutB, Ureidoacrylate amidohydrolase RutB (C8U5H3; by sequence model)
- Escherichia coli O111:H- (strain 11128 / EHEC): rutB, Ureidoacrylate amidohydrolase RutB (C8UMM7; by sequence model)
- Escherichia coli O127:H6 (strain E2348/69 / EPEC): rutB, Ureidoacrylate amidohydrolase RutB (B7UNZ4; by sequence model)
- Escherichia coli O139:H28 (strain E24377A / ETEC): rutB, Ureidoacrylate amidohydrolase RutB (A7ZKB6; by sequence model)
- Escherichia coli O150:H5 (strain SE15): rutB, Ureidoacrylate amidohydrolase RutB (D2NGI8; by sequence model)
- Escherichia coli O157:H7: rutB, Ureidoacrylate amidohydrolase RutB (Q8XAU3; by sequence model)
- Escherichia coli O157:H7 (strain EC4115 / EHEC): rutB, Ureidoacrylate amidohydrolase RutB (B5YU52; by sequence model)
- Escherichia coli O157:H7 (strain TW14359 / EHEC): rutB, Ureidoacrylate amidohydrolase RutB (C6UPN3; by sequence model)
- Escherichia coli O17:K52:H18 (strain UMN026 / ExPEC): rutB, Ureidoacrylate amidohydrolase RutB (B7N3G7; by sequence model)
- Escherichia coli O18:K1:H7 (strain IHE3034 / ExPEC): rutB, Ureidoacrylate amidohydrolase RutB (D5CZH1; by sequence model)
- Escherichia coli O1:K1 / APEC: rutB, Ureidoacrylate amidohydrolase RutB (A1A9R6; by sequence model)
- Escherichia coli O26:H11 (strain 11368 / EHEC): rutB, Ureidoacrylate amidohydrolase RutB (C8TNC1; by sequence model)
- Escherichia coli O44:H18 (strain 042 / EAEC): rutB, Ureidoacrylate amidohydrolase RutB (D3H124; by sequence model)
- Escherichia coli O45:K1 (strain S88 / ExPEC): rutB, Ureidoacrylate amidohydrolase RutB (B7MIF8; by sequence model)
- Escherichia coli O55:H7 (strain CB9615 / EPEC): rutB, Ureidoacrylate amidohydrolase RutB (D3QPK4; by sequence model)
- Escherichia coli O6:H1 (strain CFT073 / ATCC 700928 / UPEC): rutB, Ureidoacrylate amidohydrolase RutB (Q8FJ42; by sequence model)
- Escherichia coli O6:K15:H31 (strain 536 / UPEC): rutB, Ureidoacrylate amidohydrolase RutB (Q0TJ56; by sequence model)
- Escherichia coli O7:K1 (strain IAI39 / ExPEC): rutB, Ureidoacrylate amidohydrolase RutB (B7NLB5; by sequence model)
- Escherichia coli O8 (strain IAI1): rutB, Ureidoacrylate amidohydrolase RutB (B7M8Z6; by sequence model)
- Escherichia coli O81 (strain ED1a): rutB, Ureidoacrylate amidohydrolase RutB (B7MTF4; by sequence model)
- Escherichia coli O9:H4 (strain HS): rutB, Ureidoacrylate amidohydrolase RutB (A7ZYW6; by sequence model)
- Haliangium ochraceum (strain DSM 14365 / JCM 11303 / SMP-2): rutB, Ureidoacrylate amidohydrolase RutB (D0LI56; by sequence model)
- Klebsiella pneumoniae subsp. pneumoniae (strain ATCC 700721 / MGH 78578): rutB, Ureidoacrylate amidohydrolase RutB (A6T7A1; by sequence model)
- Klebsiella variicola (strain 342) (Klebsiella pneumoniae): rutB, Ureidoacrylate amidohydrolase RutB (B5XXN1; by sequence model)
- Klebsiella variicola (strain At-22): rutB, Ureidoacrylate amidohydrolase RutB (D3RKL1; by sequence model)
- Methylobacterium radiotolerans (strain ATCC 27329 / DSM 1819 / JCM 2831 / NBRC 15690 / NCIMB 10815 / 0-1): rutB, Ureidoacrylate amidohydrolase RutB (B1M6B8; by sequence model)
- Methylorubrum extorquens (strain ATCC 14718 / DSM 1338 / JCM 2805 / NCIMB 9133 / AM1) (Methylobacterium extorquens): rutB, Ureidoacrylate amidohydrolase RutB (C5B0U8; by sequence model)
- Methylorubrum extorquens (strain CM4 / NCIMB 13688) (Methylobacterium extorquens): rutB, Ureidoacrylate amidohydrolase RutB (B7KWT6; by sequence model)
- Methylorubrum extorquens (strain DSM 6343 / CIP 106787 / DM4) (Methylobacterium extorquens): rutB, Ureidoacrylate amidohydrolase RutB (C7CM35; by sequence model)
- Methylorubrum extorquens (strain PA1) (Methylobacterium extorquens): rutB, Ureidoacrylate amidohydrolase RutB (A9W3I0; by sequence model)
- Methylorubrum populi (strain ATCC BAA-705 / NCIMB 13946 / BJ001) (Methylobacterium populi): rutB, Ureidoacrylate amidohydrolase RutB (B1ZB16; by sequence model)
- Pantoea ananatis (strain LMG 20103): rutB, Ureidoacrylate amidohydrolase RutB (D4GEU5; by sequence model)
- Pseudomonas savastanoi pv. phaseolicola (strain 1448A / Race 6) (Pseudomonas syringae pv. phaseolicola (strain 1448A / Race 6)): rutB, Ureidoacrylate amidohydrolase RutB (Q48MQ5; by sequence model)
- Pseudomonas syringae pv. syringae (strain B728a): rutB, Ureidoacrylate amidohydrolase RutB (Q4ZXR8; by sequence model)
- Rhizobium rhizogenes (strain K84 / ATCC BAA-868) (Agrobacterium radiobacter): rutB, Ureidoacrylate amidohydrolase RutB (B9JLT8; by sequence model)
- Serratia proteamaculans (strain 568): rutB, Ureidoacrylate amidohydrolase RutB (A8GCT5; by sequence model)
- Shigella flexneri: rutB, Ureidoacrylate amidohydrolase RutB (Q83RV3; by sequence model)
- Shigella flexneri serotype 5b (strain 8401): rutB, Ureidoacrylate amidohydrolase RutB (Q0T623; by sequence model)
- Shigella flexneri serotype X (strain 2002017): rutB, Ureidoacrylate amidohydrolase RutB (D2AC42; by sequence model)
- Shigella sonnei (strain Ss046): rutB, Ureidoacrylate amidohydrolase RutB (Q3Z3A3; by sequence model)
- Stutzerimonas stutzeri (strain A1501) (Pseudomonas stutzeri): rutB, Ureidoacrylate amidohydrolase RutB (A4VQH5; by sequence model)
- Variovorax paradoxus (strain S110): rutB, Ureidoacrylate amidohydrolase RutB (C5CN80; by sequence model)
- Yersinia enterocolitica serotype O:8 / biotype 1B (strain NCTC 13174 / 8081): rutB, Ureidoacrylate amidohydrolase RutB (A1JMX8; by sequence model)

Literature: PMID:20400551
